mesotrione
Bos taurus, Comparative Toxicogenomics Database, MeSH C432907

Interactions in context:
- mesotrione binds to and affects the folding of and results in increased activity of ALB protein (PMID 40759372)
